Organism: Clostridium novyi (strain NT)

Sub-pathway: 5-amino-1-(5-phospho-D-ribosyl)imidazole from N(2)-formyl-N(1)-(5-phospho-D-ribosyl)glycinamide
Step 2 of 2: Phosphoribosylformylglycinamidine cyclo-ligase, gene purM (NT01CX_2421), UniProt A0Q1J2, EC 6.3.3.1
  2-formamido-N(1)-(5-O-phospho-beta-D-ribosyl)acetamidine + ATP = 5-amino-1-(5-phospho-beta-D-ribosyl)imidazole + ADP + phosphate + H(+) [RHEA:23032]
  Location: Cytoplasm
  Evidence for the pathway: by sequence model

Sub-pathway: 5-amino-1-(5-phospho-D-ribosyl)imidazole-4-carboxamide from 5-amino-1-(5-phospho-D-ribosyl)imidazole-4-carboxylate
Step 1 of 2: Phosphoribosylaminoimidazole-succinocarboxamide synthase, gene purC (NT01CX_2423), UniProt A0Q1J4, EC 6.3.2.6
  5-amino-1-(5-phospho-D-ribosyl)imidazole-4-carboxylate + L-aspartate + ATP = (2S)-2-[5-amino-1-(5-phospho-beta-D-ribosyl)imidazole-4-carboxamido]succinate + ADP + phosphate + 2 H(+) [RHEA:22628]
  Evidence for the pathway: by sequence model

Sub-pathway: 5-formamido-1-(5-phospho-D-ribosyl)imidazole-4-carboxamide from 5-amino-1-(5-phospho-D-ribosyl)imidazole-4-carboxamide (10-formyl THF route)
Step 1 of 1: Bifunctional purine biosynthesis protein PurH, gene purH (NT01CX_2419), UniProt A0Q1J0, EC 2.1.2.3, 3.5.4.10
  (6R)-10-formyltetrahydrofolate + 5-amino-1-(5-phospho-beta-D-ribosyl)imidazole-4-carboxamide = 5-formamido-1-(5-phospho-D-ribosyl)imidazole-4-carboxamide + (6S)-5,6,7,8-tetrahydrofolate [RHEA:22192]
  IMP + H2O = 5-formamido-1-(5-phospho-D-ribosyl)imidazole-4-carboxamide [RHEA:18445]
  Evidence for the pathway: by sequence model

Sub-pathway: IMP from 5-formamido-1-(5-phospho-D-ribosyl)imidazole-4-carboxamide
Step 1 of 1: Bifunctional purine biosynthesis protein PurH, gene purH (NT01CX_2419), UniProt A0Q1J0, EC 2.1.2.3, 3.5.4.10
  (6R)-10-formyltetrahydrofolate + 5-amino-1-(5-phospho-beta-D-ribosyl)imidazole-4-carboxamide = 5-formamido-1-(5-phospho-D-ribosyl)imidazole-4-carboxamide + (6S)-5,6,7,8-tetrahydrofolate [RHEA:22192]
  IMP + H2O = 5-formamido-1-(5-phospho-D-ribosyl)imidazole-4-carboxamide [RHEA:18445]
  Evidence for the pathway: by sequence model

Pathway: IMP biosynthesis via de novo pathway (purine metabolism) in Clostridium novyi (strain NT).
